ALG3, dolichyl-P-Man:Man(5)GlcNAc(2)-PP-dolichol alpha-1,3-mannosyltransferase (Saccharomyces cerevisiae S288c)
============================================================

Lipid-related gene in the LIPID MAPS Proteome Database (LMP007385). Gene ID 852196. UniProt P38179.

Synonyms: RHK1
EC Number: 2.4.1.258
Catalytic Activity: Dolichyl beta-D-mannosyl phosphate + D-Man- alpha-(1->2)-D-Man-alpha-(1->2)-D-Man-alpha-(1->3)-(D-Man-alpha- (1->6))-D-Man-beta-(1->4)-D-GlcNAc-beta-(1->4)-D-GlcNAc- diphosphodolichol = D-Man-alpha-(1->2)-D-Man-alpha-(1->2)-D-Man- alpha-(1->3)-(D-Man-alpha-(1->3)-D-Man-alpha-(1->6))-D-Man-beta- (1->4)-D-GlcNAc-beta-(1->4)-D-GlcNAc-diphosphodolichol + dolichyl phosphate
Catalytic Activity: Dolichyl beta-D-mannosyl phosphate + D-Man- alpha-(1->2)-D-Man-alpha-(1->2)-D-Man-alpha-(1->3)-(D-Man-alpha- (1->6))-D-Man-beta-(1->4)-D-GlcNAc-beta-(1->4)-D-GlcNAc- diphosphodolichol = D-Man-alpha-(1->2)-D-Man-alpha-(1->2)-D-Man- alpha-(1->3)-(D-Man-alpha-(1->3)-D-Man-alpha-(1->6))-D-Man-beta- (1->4)-D-GlcNAc-beta-(1->4)-D-GlcNAc-diphosphodolichol + dolichyl phosphate. {ECO:0000269 PubMed:11308030}.
Function: Adds the first Dol-P-Man derived mannose in an alpha-1,3 linkage to Man(5)GlcNAc(2)-PP-Dol. Sensitive to H.mrakii HM-1 killer toxin. {ECO:0000269 PubMed:11308030, ECO:0000269 PubMed:9108275}.
Pathway: Protein modification; protein glycosylation.
Similarity: Belongs to the glycosyltransferase 58 family
Similarity: Belongs to the glycosyltransferase 58 family. {ECO:0000305}.
Subcellular Location: Endoplasmic reticulum membrane {ECO:0000305}; Multi-pass membrane protein .
Subcellular Location: Endoplasmic reticulum membrane {ECO:0000305}; Multi-pass membrane protein {ECO:0000305}.
KEGG pathways: Metabolic pathways; N-Glycan biosynthesis; N-glycan precursor biosynthesis; Various types of N-glycan biosynthesis
Reactome pathways: Asparagine N-linked glycosylation; Biosynthesis of the N-glycan precursor (dolichol lipid-linked oligosaccharide, LLO) and transfer to a nascent protein; Metabolism of proteins; Post-translational protein modification
GO function: alpha-1,3-mannosyltransferase activity (IMP); dol-P-Man:Man(5)GlcNAc(2)-PP-Dol alpha-1,3-mannosyltransferase activity (IDA)
GO process: mannosylation (IDA); oligosaccharide-lipid intermediate biosynthetic process (IDA); protein glycosylation (IMP)
GO component: endoplasmic reticulum (IMP); integral component of membrane (IEA)
Domains: Glycosyltransferase, ALG3